gli1 (ZFIN:ZDB-GENE-030321-1)
GO-CAM causal activity model. Organism: Danio rerio.

Annotated activities:
- gli1 acts causally upstream of or within abducens nerve development [mutant phenotype: PMID 10331983]
- gli1 acts causally upstream of or within odontogenesis [mutant phenotype: PMID 22253766]
- gli1 acts causally upstream of or within neuron differentiation [mutant phenotype: PMID 13129844]
- gli1 acts causally upstream of or within muscle cell fate specification [genetic interaction: PMID 24244857]
- gli1 acts causally upstream of or within floor plate formation [mutant phenotype: PMID 17045256]
- gli1 acts causally upstream of or within generation of neurons [mutant phenotype: PMID 15890329]
- gli1 acts causally upstream of or within abducens nucleus development [mutant phenotype: PMID 10331983]
- gli1 acts causally upstream of or within smoothened signaling pathway [direct assay: PMID 12620981]
- gli1 acts causally upstream of or within positive regulation of smoothened signaling pathway [genetic interaction: PMID 19700616]
- gli1 acts causally upstream of or within trigeminal nerve development [mutant phenotype: PMID 10331983]
- gli1 acts causally upstream of or within adenohypophysis development [mutant phenotype: PMID 12620981]
- gli1 acts causally upstream of or within facial nucleus development [mutant phenotype: PMID 10331983]
- gli1 acts causally upstream of or within cranial nerve development [mutant phenotype: PMID 10331983]
- gli1 acts causally upstream of or within brain development [mutant phenotype: PMID 12620981]
- gli1 acts causally upstream of or within trigeminal motor nucleus development [mutant phenotype: PMID 10331983]
- gli1 acts causally upstream of or within glossopharyngeal nerve development [mutant phenotype: PMID 10331983]
- gli1 acts causally upstream of or within regulation of DNA-templated transcription [direct assay: PMID 12620981]
- gli1 acts causally upstream of or within vagus nerve development [mutant phenotype: PMID 10331983]
- gli1 acts causally upstream of or within facial nerve development [mutant phenotype: PMID 10331983]
- gli1 acts causally upstream of or within pituitary gland development [mutant phenotype: PMID 12710963]
- gli1 acts causally upstream of or within regulation of neurogenesis [mutant phenotype: PMID 18725518]
- gli1 acts causally upstream of or within ventral spinal cord interneuron specification [mutant phenotype: PMID 17045256]
- gli1 acts causally upstream of or within retinal ganglion cell axon guidance [mutant phenotype: PMID 9007260]
- gli1 acts causally upstream of or within adenohypophysis morphogenesis [mutant phenotype: PMID 19056374]
- gli1 acts causally upstream of or within neural tube patterning [genetic interaction: PMID 24244857]
- gli1 has protein binding [physical interaction: PMID 15647323]
Other statements:
- gli1 (part of Hedgehog signaling complex) [direct assay: PMID 15647323]